superpathway of seleno-compound metabolism

Organisms with evidence: Arabidopsis thaliana, Escherichia coli str. K-12 substr. MG1655, Streptomyces lavendulae subsp. lavendulae, Brassica oleracea var. italica, Astragalus bisulcatus
Source: MetaCyc
The source copy stores no step order; order and directions below are inferred from shared metabolites.

Reaction steps:
1. selenate + ATP + H+ => adenosine 5'-phosphoselenate + diphosphate (EC 2.7.7.4; RXN-12720)
   enzyme: selenate adenylyltransferase [Arabidopsis thaliana], encoded by APS1 (At3g22890); located in chloroplast
2. adenosine 5'-phosphoselenate + 2 glutathione => selenite + AMP + glutathione disulfide + 2 H+ (EC 1.8.4.9; RXN-12721)
   no enzyme is linked to this step in the database
   follows step 5, 4
3. selenite + 4 glutathione + 2 H+ => selenodiglutathione + glutathione disulfide + 3 H2O (RXN-12864; spontaneous)
   follows step 5, 4
4. selenodiglutathione + NADPH + H+ => glutathioselenol + glutathione + NADP+ (EC 1.8.1.-; RXN-12865)
   no enzyme is linked to this step in the database
5. glutathioselenol + NADPH + H+ => hydrogen selenide + glutathione + NADP+ (EC 1.8.1.-; RXN-12867)
   no enzyme is linked to this step in the database
6. L-serine + acetyl-CoA => O-acetyl-L-serine + coenzyme A (EC 2.3.1.30; SERINE-O-ACETTRAN-RXN)
   enzyme: serine acetyltransferase [Escherichia coli], encoded by cysE (b3607); inhibited by glycine (competitive), L-cysteine (competitive), L-alanine, L-serine; located in cytosol
   enzyme: serine acetyltransferase [Arabidopsis thaliana], encoded by SAT1 (At1g55920), SAT1-a (At3g13110)
   enzyme: serine O-acetyltransferase [Streptomyces lavendulae], encoded by dcsE (D2Z028)
   enzyme: serine acetyltransferase [Arabidopsis thaliana], encoded by SAT52 (At5g56760); inhibited by L-cysteine (allosteric)
7. O-acetyl-L-serine + hydrogen selenide => L-selenocysteine + acetate + H+ (EC 2.5.1.47; RXN-12726)
   enzyme: selenocysteine synthase, gene not recorded
   follows step 5
8. L-selenocysteine + O-phospho-L-homoserine => phosphate + L-selenocystathionine (EC 2.5.1.-; RXN-12728)
   enzyme: selenocystathione synthase [Arabidopsis thaliana], encoded by CGS1 (At3g01120)
9. L-selenocystathionine + H2O => seleno-L-homocysteine + pyruvate + ammonium (EC 4.4.1.13; RXN-12729)
   enzyme: β L-selenocystathionase, gene not recorded
10. seleno-L-homocysteine + 5-methyltetrahydropteroyl tri-L-glutamate => L-selenomethionine + tetrahydropteroyl tri-L-glutamate (EC 2.1.1.14; RXN-12730)
   no enzyme is linked to this step in the database
11. S-adenosyl-L-methionine + L-selenomethionine => S-adenosyl-L-homocysteine + Se-methyl-Se-L-methionine (EC 2.1.1.12; RXN-11062)
   enzyme: selenomethionine Se-methyltransferase, gene not recorded
   enzyme: selenomethionine Se-methyltransferase [Arabidopsis thaliana], encoded by MMT
12. Se-methyl-Se-L-methionine + H+ => dimethylselenopropanoate-amine + CO2 (EC 4.1.1.-; RXN-12731)
   no enzyme is linked to this step in the database
13. dimethylselenopropanoate-amine + oxygen + H2O => 3-dimethylselenopropionaldehyde + ammonium + hydrogen peroxide (EC 1.4.3.-; RXN-12732)
   no enzyme is linked to this step in the database
14. 3-dimethylselenopropionaldehyde + an oxidized unknown electron carrier + H2O => dimethylselenoniopropanoate + a reduced unknown electron carrier + H+ (EC 1.2.-.-; RXN-12733)
   no enzyme is linked to this step in the database
15. dimethylselenoniopropanoate => dimethyl selenide + acrylate + H+ (EC 4.4.1.-; RXN-12762)
   no enzyme is linked to this step in the database
16. Se-methyl-Se-L-methionine + H2O => dimethyl selenide + 2-oxobutanoate + ammonium + H+ (EC 4.4.1.11; RXN-11064)
   no enzyme is linked to this step in the database
   follows step 11
17. S-adenosyl-L-methionine + L-selenocysteine => Se-methyl-L-selenocysteine + S-adenosyl-L-homocysteine + H+ (EC 2.1.1.280; RXN-11061)
   enzyme: selenocysteine methyltransferase [Brassica oleracea], encoded by SMT (Q4VNK0)
   enzyme: selenocysteine methyltransferase [Astragalus bisulcatus], encoded by SMTA (P56707)
   follows step 7
18. Se-methyl-L-selenocysteine + H2O => methaneselenol + pyruvate + ammonium (EC 4.4.1.11; RXN-11063)
   no enzyme is linked to this step in the database
19. 2 methaneselenol + an oxidized unknown electron carrier => dimethyl diselenide + a reduced unknown electron carrier (RXN-11042; spontaneous)

Genes (10): APS1, cysE, SAT1, dcsE, SAT1-a, SAT52, CGS1, MMT, SMT, SMTA

Identifier: PWY-6395
Synonyms: superpathway of seleno-compound detoxification; superpathway of selenium uptake and metabolism; superpathway of seleno-amino acid biosynthesis and detoxification
Pathway class: Other Amino Acid Biosynthesis; Seleno-Amino Acid Detoxification
Sub-pathways: seleno-amino acid detoxification and volatilization II; seleno-amino acid detoxification and volatilization III; selenate reduction; seleno-amino acid biosynthesis (plants); seleno-amino acid detoxification and volatilization I
Expected taxonomic range: Bacteria; Fungi; Viridiplantae
Expected taxonomic range: Viridiplantae
